glucose degradation (oxidative) in Acinetobacter baylyi ADP1
Subsystem of OptFlux repository model iAbaylyiV4, a genome-scale metabolic model of Acinetobacter baylyi ADP1. It holds 1 reaction and 2 genes.
The model file names no subsystems; reactions are grouped by the subsystem or pathway that their identifiers have in BiGG, VMH, KEGG or MetaCyc, so a group may be only a fragment of its pathway.

reaction | equation | compartment | EC | gene rule | PMID
GLUCONOLACT-RXN: gluconolactonase | glucono-delta-lactone + h2o <=> gluconate | periplasm | - | ACIAD_RS12720 [ACIAD2819] or SPONT | -